Organism: Homo sapiens

Receptors in cell-cell communication lists:
- JAM3 (Junctional adhesion molecule C): listed by Baccin 2019 (via LIANA), CellCall (via LIANA), CellChatDB (via LIANA), CellChatDB v2, CellPhoneDB v5, Cellinker (via LIANA), ConnectomeDB2025, ICELLNET v2, NicheNet v1, NicheNet v2, connectomeDB2020; JAM signalling; cell-cell contact; Adhesion by JAM; adhesion-adhesion; Cell adhesion; plasma membrane ligand; PMID 11590146, 16093349, 12070135, 24357068
- F11R (Junctional adhesion molecule A): listed by Baccin 2019 (via LIANA), CellCall (via LIANA), CellChatDB (via LIANA), CellChatDB v2, Cellinker (via LIANA), ConnectomeDB2025, NicheNet v1, NicheNet v2, OmniPath ligrecextra, connectomeDB2020; JAM signalling; cell-cell contact; KEGG: hsa04514; plasma membrane ligand; inferred from the human pair; predicted; PMID 25119047, 15065765
- ITGAV+ITGB1: listed by CellChatDB (via LIANA), CellChatDB v2, Cellinker (via LIANA), LIANA consensus, OmniPath ligrecextra; JAM signalling; cell-cell contact; KEGG: hsa04514; PMID 12070135
- ITGA3+ITGB1: listed by CellChatDB (via LIANA), CellChatDB v2, Cellinker (via LIANA), LIANA consensus; JAM signalling; cell-cell contact; PMID 12070135
- [this ligand] (Junctional adhesion molecule B): listed by CellChatDB v2, ICELLNET v2, NicheNet v1, NicheNet v2; JAM signalling; cell-cell contact; KEGG: hsa04514; Cell adhesion; PMID 35922511
- ITGA4 (Integrin alpha-4): listed by ConnectomeDB2025, NicheNet v1, NicheNet v2; PMID 12070135
- ITGB1 (Integrin beta-1): listed by ConnectomeDB2025, NicheNet v1, NicheNet v2; PMID 12070135
- ITGA4+ITGB1: listed by Baccin 2019 (via LIANA), LIANA consensus
- ITGB1+ITGA4: listed by CellPhoneDB v5, ICELLNET v2; Adhesion by JAM; adhesion-adhesion; Cell adhesion; PMID 12070135
- F2RL2 (Proteinase-activated receptor 3): listed by NicheNet v1; predicted
- ITGA3 (Integrin alpha-3): listed by NicheNet v2
- ITGAV (Integrin alpha-V): listed by NicheNet v2

Ligand: JAM2
Protein name: Junctional adhesion molecule B